Causal activity model. Organism: Mus musculus, Homo sapiens, Sus scrofa.

1. activity of Hesx1 [direct assay, mutant phenotype: PMID 10882526, PMID 11731482, PMID 12063185, PMID 15219627, PMID 17445765, PMID 19093031]
   is causally upstream of or within cellular response to cadmium ion [direct assay: PMID 15219627] (Stage specific down-regulation of Hesx1, Cerl, and Sox2, and an up-regulation of HNF3beta were observed); pituitary gland development [mutant phenotype: PMID 11731482, PMID 19093031, PMID 9620767]; camera-type eye development [mutant phenotype: PMID 19093031]; step 4 (ectoderm development) [mutant phenotype: PMID 10882526] (anterior neural ectoderm); forebrain development [direct assay, mutant phenotype: PMID 17360769, PMID 24520934, PMID 9620767] (PMID:17360769 ;absence of Hesx1 leads to a posterior transformation of the anterior forebrain (AFB) during mouse development); pituitary gland development [mutant phenotype: PMID 20181723]; regulation of embryonic development [mutant phenotype: PMID 31761678]; leukemia inhibitory factor signaling pathway [mutant phenotype: PMID 31761678]; ERK1 and ERK2 cascade [mutant phenotype: PMID 31761678]; stem cell differentiation [mutant phenotype: PMID 31761678]; Wnt signaling pathway [direct assay: PMID 24520934]; negative regulation of transcription by RNA polymerase II [mutant phenotype: PMID 26188092]; step 3 (stem cell population maintenance) [mutant phenotype: PMID 26188092]; step 2 (gene expression) [direct assay: PMID 26188092] (differentiation- related genes tested were all downregulated by overexpression of Hesx1)
   is causally upstream of or within, negative effect (-) gene expression [direct assay: PMID 12063185, PMID 17445765] (Hesx1 represses Prop-1-dependent activation of porcine FSHb promoter; PMID:12063185 ; Hesx1 repressed both common alpha subunit (alpha GSU) and luteinising hormone beta-subunit (LH beta) gene promoters); canonical Wnt signaling pathway [mutant phenotype: PMID 17360769] (PMID:17360769 ; at the 2- to 3-somite and 5- to 6-somite stages)

2. gene expression
   part of: stem cell differentiation [PMID 26188092]

3. stem cell population maintenance
   part of: signal transduction [PMID 26188092]

4. ectoderm development
   part of: forebrain development [PMID 10882526]

5. activity of Cer1 [direct assay: PMID 15219627]
   is causally upstream of or within cellular response to cadmium ion [direct assay: PMID 15219627] (Stage specific down-regulation of Hesx1, Cerl, and Sox2, and an up-regulation of HNF3beta were observed)

6. activity of Sox2 [direct assay: PMID 15219627]
   is causally upstream of or within cellular response to cadmium ion [direct assay: PMID 15219627] (Stage specific down-regulation of Hesx1, Cerl, and Sox2, and an up-regulation of HNF3beta were observed)

7. activity of Foxa2 [direct assay: PMID 15219627]
   is causally upstream of or within cellular response to cadmium ion [direct assay: PMID 15219627] (Stage specific down-regulation of Hesx1, Cerl, and Sox2, and an up-regulation of HNF3beta were observed)

8. activity of HESX1 [mutant phenotype: PMID 28972157]
   is causally upstream of or within step 9 (gene expression) [mutant phenotype: PMID 28972157]

9. gene expression
   part of: regulation of neuron differentiation [PMID 28972157]; neuron fate commitment [PMID 28972157]
   downstream target genes of HESX1, including HES3, ZIC5, ZIC2, and NR6A1, as well as FOS, BACH2, CREBS, and INSM1

10. activity of SIX3 [mutant phenotype: PMID 28972157]
   is causally upstream of or within step 11 (gene expression) [mutant phenotype: PMID 28972157]

11. gene expression
   part of: regulation of neuron differentiation [PMID 28972157]; neuron fate commitment [PMID 28972157]
   expression of genes NANOG, SMAD7, and LHX4 was significantly increased in both SIX3 KO colonies at day 0; in contrast, the expression of positively correlated genes such as NR2F2, ZEB2, and LHX2 was reduced

12. activity of Pax6 [mutant phenotype: PMID 15110720]
   is causally upstream of or within step 13 (gene expression) [mutant phenotype: PMID 15110720]

13. gene expression
   input: Hesx1 [PMID 15110720]

14. activity of Prop1 [mutant phenotype: PMID 11731482]
   is causally upstream of or within pituitary gland development [mutant phenotype: PMID 11731482]

15. RNA polymerase II transcription regulatory region sequence-specific DNA binding, enabled by Hesx1 [direct assay: PMID 17445765]
   occurs in: nucleus [PMID 17931718]
   Hesx1 bind to Fd2 region

16. activity of Hesx1 [genetic interaction: PMID 18775421]
   is causally upstream of or within step 17 (gonad development) [genetic interaction: PMID 18775421]

17. gonad development
   input: Six3 [PMID 18775421]

18. activity of Hesx1 [genetic interaction: PMID 18775421]
   is causally upstream of or within step 19 (multicellular organism growth) [genetic interaction: PMID 18775421] (mice show marked dwarfism, which is first detectable around weaning, and die by the 5th-6th week of age)

19. multicellular organism growth
   input: Six3 [PMID 18775421]

20. activity of Six3 [genetic interaction: PMID 18775421]
   is causally upstream of or within step 21 (multicellular organism growth) [genetic interaction: PMID 18775421]

21. multicellular organism growth
   input: Hesx1 [PMID 18775421]

22. activity of Hesx1 [genetic interaction: PMID 18775421]
   is causally upstream of or within step 23 (thyroid gland development) [genetic interaction: PMID 18775421]

23. thyroid gland development
   input: Six3 [PMID 18775421]

24. activity of Six3 [genetic interaction: PMID 18775421]
   is causally upstream of or within step 25 (thyroid gland development) [genetic interaction: PMID 18775421]

25. thyroid gland development
   input: Hesx1 [PMID 18775421]

26. activity of Six3 [genetic interaction: PMID 18775421]
   is causally upstream of or within step 27 (gonad development) [genetic interaction: PMID 18775421]

27. gonad development
   input: Hesx1 [PMID 18775421]

28. activity of Hesx1 [genetic interaction: PMID 18775421]
   is causally upstream of or within step 29 (pituitary gland development) [genetic interaction: PMID 18775421]

29. pituitary gland development
   input: Six3 [PMID 18775421]

30. activity of Six3 [genetic interaction: PMID 18775421]
   is causally upstream of or within step 31 (pituitary gland development) [genetic interaction: PMID 18775421]

31. pituitary gland development
   input: Hesx1 [PMID 18775421]

32. protein binding, enabled by Hesx1 [physical interaction: PMID 17931718, PMID 19879326]

33. protein binding, enabled by PROP1 [physical interaction: PMID 19879326]

34. sequence-specific DNA binding, enabled by Hesx1 [direct assay: PMID 12063185, PMID 19879326]

35. protein homodimerization activity, enabled by Hesx1 [direct assay: PMID 12063185]

36. protein binding, enabled by Dnmt1 [physical interaction: PMID 17931718]

37. sequence-specific double-stranded DNA binding, enabled by Hesx1 [mutant phenotype: PMID 11748154]
Other statements:
- Hesx1 (part of protein-DNA complex) [direct assay: PMID 12063185]

Gene products: Cer1, Dnmt1, Foxa2, HESX1, Hesx1, PROP1, Pax6, Prop1, SIX3, Six3, Sox2

Model: Hesx1 mouse 1